dual specificity protein phosphatase 6
KEGG ortholog K21946
Symbol: DUSP6
EC: 3.1.3.16, 3.1.3.48

Pathways
MAPK signaling pathway (map04010)
Transcriptional misregulation in cancer (map05202)
Acute myeloid leukemia (map05221)

Diseases
Hypogonadotropic hypogonadism (H00255)

Functional classification
KEGG Orthology (KO) > Brite Hierarchies > Protein families: metabolism > Protein phosphatases and associated proteins
Enzymes > 3. Hydrolases > 3.1  Acting on ester bonds > 3.1.3  Phosphoric-monoester hydrolases > 3.1.3.16  protein-serine/threonine phosphatase
Enzymes > 3. Hydrolases > 3.1  Acting on ester bonds > 3.1.3  Phosphoric-monoester hydrolases > 3.1.3.48  protein-tyrosine-phosphatase
Protein phosphatases and associated proteins > Protein tyrosine phosphatases (PTPs) > Class I PTPs (Dual specificity phosphatases) > MAPK phosphatases

Genes in model organisms
Homo sapiens (human): DUSP6
Mus musculus (house mouse): Dusp6
Rattus norvegicus (rat): Dusp6
Danio rerio (zebrafish): dusp6

Cross-references
GO: 0017017 0004725

References
Groom LA et al. Differential regulation of the MAP, SAP and RK/p38 kinases by Pyst1, a novel cytosolic dual-specificity phosphatase. EMBO J 15:3621-32 (1996) PMID:8670865
